Compound: Methoprene
KEGG compound C14308
Also called: (E,E)-1-Methylethyl 11-methoxy-3,7,11-trimethyl-2,4-dodecadienoate

Properties
  Formula: C19H34O3
  Exact mass: 310.2508
  Mol weight: 310.47

Classification
  Pesticides > Pesticides > Insect growth regulators > Juvenile hormone mimics

Comment
  Same as: D08200

Cross-references
  CAS: 40596-69-8
  PubChem: 17395308
  NIKKAJI: J16.019I
